Histamine H2 receptor (HRH2, UniProt P25021)

Organism: Homo sapiens

Transport
Histamine: Extracellular Space => Cytosol; transporter in Cell Membrane

Reactions it takes part in
Cimetidine => Histamine H2 receptor
Histamine H2 receptor + Guanosine triphosphate => Guanosine diphosphate + Guanine nucleotide-binding protein alpha + Guanine nucleotide-binding protein gamma-beta + Histamine H2 receptor; catalysed by Guanine nucleotide-binding protein alpha-beta-gamma
Roxatidine acetate => Histamine H2 receptor
Metiamide => Histamine H2 receptor
Betazole => Histamine H2 receptor

Regulation
Lafutidine inhibits (-) Histamine H2 receptor

Function
The H2 subclass of histamine receptors mediates gastric acid secretion. Also appears to regulate gastrointestinal motility and intestinal secretion. Possible role in regulating cell growth and differentiation. The activity of this receptor is mediated by G proteins which activate adenylyl cyclase and, through a separate G protein-dependent mechanism, the phosphoinositide/protein kinase (PKC) signaling pathway